# embricitinib
Type: synthetic organic

Targets:
Janus kinase 1 [JAK1] (inhibitor, inhibition; pIC50 9.8; human)
Janus kinase 2 [JAK2] (inhibitor, inhibition; pIC50 8.4; human)
Janus kinase 3 [JAK3] (inhibitor, inhibition; pIC50 8.5; human)
tyrosine kinase 2 [TYK2] (inhibitor, inhibition; pIC50 8.8; human)